MNXR173937: delta6-fatty acyl-CoA desaturase

Reaction: (6Z,9Z,12Z)-octadecatrienoyl-CoA + Acceptor + 2 H2O = a reduced two electron carrier + O2 + (9Z,12Z)-octadecadienoyl-CoA
Not balanced or not checked.
Compounds:
- (6Z,9Z,12Z)-octadecatrienoyl-CoA (MNXM1104071; chebi:57363), C39H60N7O17P3S, charge -4, SMILES CCCCC/C=C\C/C=C\C/C=C\CCCCC(=O)SCCNC(=O)CCNC(=O)[C@H](O)C(C)(C)COP(=O)([O-])OP(=O)([O-])OC[C@H]1O[C@@H](N2C=NC3=C2N=CN=C3N)[C@H](O)[C@@H]1OP(=O)([O-])[O-]
- Acceptor (MNXM8975; keggC:C00028)
- H2O (WATER; mnx:WATER), H2O, charge 0, SMILES [H]O[H]
- a reduced two electron carrier (MNXM36; metacycM:Donor-H2), H4*, charge 0, SMILES [H][*]([H])([H])[H]
- O2 (MNXM735438; chebi:15379), O2, charge 0, SMILES O=O
- (9Z,12Z)-octadecadienoyl-CoA (MNXM735506; chebi:57383), C39H62N7O17P3S, charge -4, SMILES CCCCC/C=C\C/C=C\CCCCCCCC(=O)SCCNC(=O)CCNC(=O)[C@H](O)C(C)(C)COP(=O)([O-])OP(=O)([O-])OC[C@H]1O[C@@H](N2C=NC3=C2N=CN=C3N)[C@H](O)[C@@H]1OP(=O)([O-])[O-]
EC numbers: 1.14.19.3 (acyl-CoA 6-desaturase)

The same reaction in each source database:
- ModelSEED rxn17121 (delta6-fatty acyl-CoA desaturase; 1.14.19.3-RXN.c; Fatty acid 6-desaturase; Fatty acid delta(6)-desaturase; Linoleate desaturase; Linoleic acid desaturase; Linoleic desaturase; Linoleoyl CoA desaturase; Linoleoyl-CoA desaturase; Linoleoyl-coenzyme A desaturase; Long-chain fatty acid delta(6)-desaturase; delta(6)-acyl CoA desaturase; delta(6)-desaturase; delta(6)-fatty acyl-CoA desaturase; delta6-acyl CoA desaturase; delta6-desaturase; fatty acid 6-desaturase; fatty acid delta6-desaturase; linoleate desaturase; linoleic acid desaturase; linoleic desaturase; linoleoyl CoA desaturase; linoleoyl-CoA desaturase; linoleoyl-CoA,hydrogen-donor:oxygen oxidoreductase; linoleoyl-coenzyme A desaturase; long-chain fatty acid delta6-desaturase): O2 + Linoleoyl-CoA + Donor-H2 = 2 H2O + gamma-Linolenoyl-CoA + Acceptor
- ModelSEED rxn27471 (delta(6)-fatty acyl-CoA desaturase; 1.14.19.3-RXN.d; Fatty acid 6-desaturase; Fatty acid delta(6)-desaturase; Linoleate desaturase; Linoleic acid desaturase; Linoleic desaturase; Linoleoyl CoA desaturase; Linoleoyl-CoA desaturase; Linoleoyl-coenzyme A desaturase; Long-chain fatty acid delta(6)-desaturase; delta(6)-acyl CoA desaturase; delta(6)-desaturase; delta6-acyl CoA desaturase; delta6-desaturase; delta6-fatty acyl-CoA desaturase; fatty acid 6-desaturase; fatty acid delta6-desaturase; linoleate desaturase; linoleic acid desaturase; linoleic desaturase; linoleoyl CoA desaturase; linoleoyl-CoA desaturase; linoleoyl-CoA,hydrogen-donor:oxygen oxidoreductase; linoleoyl-coenzyme A desaturase; long-chain fatty acid delta6-desaturase): O2 + Linoleoyl-CoA + Donor-H2 = 2 H2O + gamma-Linolenoyl-CoA + Acceptor
